Metals
Mus musculus, Comparative Toxicogenomics Database, MeSH D008670

Interactions in context:
- [[Particulate Matter co-treated with Water] results in increased abundance of Metals] which results in increased expression of AKT1 mRNA (PMID 29335169)
- [[Particulate Matter co-treated with Water] results in increased abundance of Metals] which results in increased expression of BCL2 mRNA (PMID 29335169)
- [[Particulate Matter co-treated with Water] results in increased abundance of Metals] which affects the expression of CASP1 mRNA (PMID 29335169)
- [chelex results in decreased abundance of Metals] inhibits the reaction [Particulate Matter results in decreased expression of CAT mRNA] (PMID 26735168)
- [[Particulate Matter co-treated with Water] results in increased abundance of Metals] which results in increased expression of CAT mRNA (PMID 29335169)
- [[Particulate Matter co-treated with Water] results in increased abundance of Metals] which results in decreased expression of CYP1A1 mRNA (PMID 29335169)
- [[Particulate Matter co-treated with Water] results in increased abundance of Metals] which results in decreased expression of CYP2E1 mRNA (PMID 29335169)
- [[Particulate Matter co-treated with Water] results in increased abundance of Metals] which results in increased expression of GCLC mRNA (PMID 29335169)
- [[Particulate Matter co-treated with Water] results in increased abundance of Metals] which results in increased expression of GPX1 mRNA (PMID 29335169)
- [chelex results in decreased abundance of Metals] inhibits the reaction [Particulate Matter results in decreased expression of GPX3 mRNA] (PMID 26735168)
- [[Particulate Matter co-treated with Water] results in increased abundance of Metals] which results in increased expression of GSR mRNA (PMID 29335169)
- [[Particulate Matter co-treated with Water] results in increased abundance of Metals] which results in increased expression of HMOX1 mRNA (PMID 29335169)
- [[Particulate Matter co-treated with Water] results in increased abundance of Metals] which results in increased expression of IL1B mRNA (PMID 29335169)
- [chelex results in decreased abundance of Metals] inhibits the reaction [Particulate Matter results in increased secretion of IL6 protein] (PMID 26735168)
- [[Particulate Matter co-treated with Water] results in increased abundance of Metals] which affects the expression of MT2 mRNA (PMID 29335169)
- [chelex results in decreased abundance of Metals] inhibits the reaction [Particulate Matter results in decreased expression of NFE2L2 mRNA] (PMID 26735168)
- [[Particulate Matter co-treated with Water] results in increased abundance of Metals] which results in increased expression of NFE2L2 mRNA (PMID 29335169)
- [[Particulate Matter co-treated with Water] results in increased abundance of Metals] which results in increased expression of NOS2 mRNA (PMID 29335169)
- [[Particulate Matter co-treated with Water] results in increased abundance of Metals] which results in increased expression of NQO1 mRNA (PMID 29335169)
- [[Particulate Matter co-treated with Water] results in increased abundance of Metals] which results in increased expression of SOD1 mRNA (PMID 29335169)
- [[Particulate Matter co-treated with Water] results in increased abundance of Metals] which results in increased expression of SOD2 mRNA (PMID 29335169)
- [chelex results in decreased abundance of Metals] inhibits the reaction [Particulate Matter results in increased secretion of TNF protein] (PMID 26735168)
- Metals binds to and affects the folding of TRP53 protein (PMID 8467489)

Effects on cell and tissue processes:
- [chelex results in decreased abundance of Metals] inhibits the reaction [Particulate Matter results in increased glutathione metabolic process], in Lung (PMID 26735168)
- [chelex results in decreased abundance of Metals] inhibits the reaction [[Particulate Matter results in increased glutathione metabolic process] which results in decreased abundance of Glutathione], in Lung (PMID 26735168)
- [chelex results in decreased abundance of Metals] inhibits the reaction [Particulate Matter results in increased lipid oxidation], in Lung (PMID 26735168)
- [chelex results in decreased abundance of Metals] inhibits the reaction [[Particulate Matter results in increased lipid oxidation] which results in increased abundance of Malondialdehyde], in Lung (PMID 26735168)
- [[Particulate Matter co-treated with Water] results in increased abundance of Metals] which results in increased positive regulation of cellular extravasation, in Lung, Leukocytes (PMID 29335169)
- [chelex results in decreased abundance of Metals] inhibits the reaction [Particulate Matter results in increased positive regulation of neutrophil extravasation], in Lung (PMID 26735168)
- [[Particulate Matter co-treated with Water] results in increased abundance of Metals] which results in increased positive regulation of neutrophil extravasation, in Lung, Neutrophils (PMID 29335169)
- [chelex results in decreased abundance of Metals] inhibits the reaction [Particulate Matter results in increased positive regulation of reactive oxygen species biosynthetic process], in Lung (PMID 26735168)
- [chelex results in decreased abundance of Metals] inhibits the reaction [Particulate Matter results in increased protein oxidation], in Lung (PMID 26735168)
